# AIPL1 chaperone complex

Organism: Homo sapiens
Source: CORUM
Cell line: retina; Y79 retinoblastoma cells
Purification: coimmunoprecipitation
Reference: PMID 18408180

Since the authors did not specify HSP90alpha/beta and HSP70, we used HSP90AA1 and HSPA1A, respectively. NUB1, which has been found in the complex, is a substrate of the AIPL1 chaperone complex.

Subunits (4):
- AIPL1 (AIP like 1 HSP90 co-chaperone): Aryl-hydrocarbon-interacting protein-like 1
- HSPA8 (heat shock protein family A (Hsp70) member 8): Heat shock cognate 71 kDa protein
- HSPA1A (heat shock protein family A (Hsp70) member 1A): Heat shock 70 kDa protein 1A
- HSP90AA1 (heat shock protein 90 alpha family class A member 1): Heat shock protein HSP 90-alpha

Functions: visual perception; chaperone-mediated protein folding
Disease: AIPL1 mutations cause the severe inherited blindness Leber congenital amaurosis (LCA).
